A KEGG ortholog group

[Functional classification]
- KEGG Orthology (KO) > Brite Hierarchies > Protein families: metabolism > Peptidases and inhibitors
- KEGG Orthology (KO) > Brite Hierarchies > Protein families: metabolism > Peptidoglycan biosynthesis and degradation proteins
- Peptidases and inhibitors > Cysteine peptidases > Family C40
- Peptidoglycan biosynthesis and degradation proteins > Peptidoglycan biosynthesis and degradation > Endopeptidase

The ortholog described above: murein DD-endopeptidase
KEGG ortholog K19303
Symbol: mepH
EC: 3.4.-.-

[Genes in model organisms]
- Escherichia coli K-12 MG1655: mepH
- Pseudomonas aeruginosa PAO1: PA3472

[Cross-references]
- COG: COG0791

[References]
- Singh SK et al. Three redundant murein endopeptidases catalyse an essential cleavage step in peptidoglycan synthesis of Escherichia coli K12. Mol Microbiol 86:1036-51 (2012) PMID:23062283
